Organism: Staphylococcus aureus (strain MSSA476)

Sub-pathway: 2-amino-4-hydroxy-6-hydroxymethyl-7,8-dihydropteridine diphosphate from 7,8-dihydroneopterin triphosphate
Step 3 of 4: Dihydroneopterin aldolase, gene folB (SAS0472), UniProt Q6GBX3, EC 4.1.2.25, 5.1.99.8
  7,8-dihydroneopterin = 6-hydroxymethyl-7,8-dihydropterin + glycolaldehyde [RHEA:10540]
  7,8-dihydroneopterin = 7,8-dihydromonapterin [RHEA:45328]

Sub-pathway: 7,8-dihydrofolate from 2-amino-4-hydroxy-6-hydroxymethyl-7,8-dihydropteridine diphosphate and 4-aminobenzoate
Step 1 of 2: Dihydropteroate synthase, gene folP (SAS0471), UniProt Q6GBX4, EC 2.5.1.15
  (7,8-dihydropterin-6-yl)methyl diphosphate + 4-aminobenzoate = 7,8-dihydropteroate + diphosphate [RHEA:19949]
  Cofactors: Mg(2+)

Sub-pathway: 5,6,7,8-tetrahydrofolate from 7,8-dihydrofolate
Step 1 of 1: Dihydrofolate reductase, gene folA (SAS1369), UniProt Q6G9D5, EC 1.5.1.3
  (6S)-5,6,7,8-tetrahydrofolate + NADP(+) = 7,8-dihydrofolate + NADPH + H(+) [RHEA:15009]

Pathway: tetrahydrofolate biosynthesis (cofactor biosynthesis) in Staphylococcus aureus (strain MSSA476).
